WDCP (Homo sapiens): relations recorded in PhosphoSitePlus

WDCP has its phosphorylation controlled by PLK1 [PMID 18669648, 21712546, 21983960, 22617229, 23186163, 23749302 and 2 more].